Reaction: 3 tetradecanoyl-CoA + 10 hexadecanoyl-CoA + 34 Anteiso C150 CoA + 17 Anteiso C170 CoA + Iso C140 CoA + 20 Iso C150 CoA + 5 Iso C160 CoA + 7 Iso C170 CoA + 1 Acyl sn glycerol 3 phsophate + 3 Stearyl CoA n C180CoA = 1 2 diacyl sn glycerol 3 phosphate + 100 CoA
Not balanced or not checked.
Compounds:
- tetradecanoyl-CoA (MNXM1104283; chebi:57385), C35H58N7O17P3S, charge -4, SMILES CCCCCCCCCCCCCC(=O)SCCNC(=O)CCNC(=O)[C@H](O)C(C)(C)COP(=O)([O-])OP(=O)([O-])OC[C@H]1O[C@@H](N2C=NC3=C2N=CN=C3N)[C@H](O)[C@@H]1OP(=O)([O-])[O-]
- hexadecanoyl-CoA (MNXM1106160; chebi:57379), C37H62N7O17P3S, charge -4, SMILES CCCCCCCCCCCCCCCC(=O)SCCNC(=O)CCNC(=O)[C@H](O)C(C)(C)COP(=O)([O-])OP(=O)([O-])OC[C@H]1O[C@@H](N2C=NC3=C2N=CN=C3N)[C@H](O)[C@@H]1OP(=O)([O-])[O-]
- Anteiso C150 CoA (MNXM163747; biggM:fa4coa)
- Anteiso C170 CoA (MNXM163748; biggM:fa12coa)
- Iso C140 CoA (MNXM163825; biggM:fa1coa)
- Iso C150 CoA (MNXM163826; biggM:fa3coa)
- Iso C160 CoA (MNXM163827; biggM:fa6coa)
- Iso C170 CoA (MNXM163828; biggM:fa11coa)
- 1 Acyl sn glycerol 3 phsophate (MNXM6656; biggM:1ag3p_BS)
- Stearyl CoA n C180CoA (MNXM733343; biggM:strcoa)
- 1 2 diacyl sn glycerol 3 phosphate (MNXM163072; biggM:12dag3p_BS)
- CoA (MNXM727276; chebi:57287), C21H32N7O16P3S, charge -4, SMILES CC(C)(COP(=O)([O-])OP(=O)([O-])OC[C@H]1O[C@@H](N2C=NC3=C2N=CN=C3N)[C@H](O)[C@@H]1OP(=O)([O-])[O-])[C@@H](O)C(=O)NCCC(=O)NCCS

The same reaction in each source database:
- BiGG: Coenzyme A + 0.01 1 2 diacyl sn glycerol 3 phosphate C3436H6572O800P100 = 0.1 Palmitoyl-CoA (n-C16:0CoA) + 0.03 Tetradecanoyl-CoA (n-C14:0CoA) + 0.01 1 Acyl sn glycerol 3 phsophate C1868H3636O700P100 + 0.07 Iso C170 CoA C38H64N7O17P3S1 + 0.17 Anteiso C170 CoA C38H64N7O17P3S1 + 0.01 Iso C140 CoA C35H58N7O17P3S1 + 0.2 Iso C150 CoA C36H60N7O17P3S1 + 0.34 Anteiso C150 CoA C36H60N7O17P3S1 + 0.05 Iso C160 CoA C37H62N7O17P3S1 + 0.03 Stearyl CoA  n C180CoA  C39H66N7O17P3S

Names: 1 acylglycerol 3 phosphate O acyltransferase

Source identifiers: BiGG AGPATr_BS
MetaNetX MNXR142623
